1,5-anhydro-D-fructose (Homo sapiens): relations recorded in HumanCyc
The pairs below are inferred automatically from reactions and complexes. Any citations are for those, not for the pair itself.

1,5-anhydro-D-fructose is produced from 1,5-anhydro-D-glucitol.